Organism: Burkholderia vietnamiensis (strain G4 / LMG 22486) (Burkholderia cepacia (strain R1808))

Sub-pathway: CO(2) and NH(3) from urea (urease route)
Step 1 of 1: Urease subunit gamma, gene ureA (Bcep1808_0835), UniProt A4JC44, EC 3.5.1.5
  urea + 2 H2O + H(+) = hydrogencarbonate + 2 NH4(+) [RHEA:20557]
  Location: Cytoplasm
  Evidence for the pathway: by sequence model
Step 1 of 1: Urease subunit beta, gene ureB (Bcep1808_0834), UniProt A4JC43, EC 3.5.1.5
  urea + 2 H2O + H(+) = hydrogencarbonate + 2 NH4(+) [RHEA:20557]
  Location: Cytoplasm
  Evidence for the pathway: by sequence model
Step 1 of 1: Urease subunit alpha, gene ureC (Bcep1808_0833), UniProt A4JC42, EC 3.5.1.5
  urea + 2 H2O + H(+) = hydrogencarbonate + 2 NH4(+) [RHEA:20557]
  Cofactors: Ni cation
  Location: Cytoplasm
  Evidence for the pathway: by sequence model

Pathway: urea degradation (nitrogen metabolism) in Burkholderia vietnamiensis (strain G4 / LMG 22486) (Burkholderia cepacia (strain R1808)).
